Geranylhy droquinone (cpd07679) in ModelSEED biochemistry

formula C16H22O2, charge 0, mass 246.0; SMILES CC(C)=CCC/C(C)=C/Cc1cc(O)ccc1O; InChIKey ZSCRTFONTNMQBL-NTUHNPAUSA-N

Synonyms: 2-[(2E)-3,7-dimethylocta-2,6-dien-1-yl]benzene-1,4-diol; 2-diprenyl-1,4-hydroquinone; Geranylhydroquinone; geranyl-1,4-benzenediol; geranylhydroquinone; geroquinol; geroquinolum; trans-(3,7-dimethyl-2,6-octadienyl)hydroquinone

KEGG C10793; MetaCyc CPD-9319; ChEBI 24233

Formed in:
- Geranyl-hydroxybenzoate => CO2 + Geranylhy droquinone (rxn25234)
Consumed in:
- Geranylhy droquinone => Geranyl-hydroxybenzoate (rxn15911)
- NADPH + O2 + H+ + Geranylhy droquinone => H2O + NADP + 3''-Hydroxy-geranylhydroquinone (rxn15912, EC 1.14.13.116)
- Geranylhy droquinone => Dihydroshikonofuran (rxn15915)
- NADP + Geranylhy droquinone => NADPH + 5 H+ + 2-methyl-3-(3-methyl-2-butenyl)naphthoquinone (rxn36834, EC 1.6.5.2)
- NAD + Geranylhy droquinone => NADH + 5 H+ + 2-methyl-3-(3-methyl-2-butenyl)naphthoquinone (rxn36835, EC 1.6.5.2)
- O2 + Geranylhy droquinone + reduced [NADPH--hemoprotein reductase] <=> H2O + H+ + 3''-Hydroxy-geranylhydroquinone + oxidized [NADPH--hemoprotein reductase] (rxn49814)
- O2 + Geranylhy droquinone + Reduced flavin <=> H2O + H+ + Flavin + 3''-Hydroxy-geranylhydroquinone (rxn58638)